SARS-CoV-2 cell entry leads to Increased SARS-CoV-2 production
Key event relationship 2310, AOP-Wiki
Upstream event: SARS-CoV-2 cell entry
Downstream event: Increased SARS-CoV-2 production

Part of:
- SARS-CoV-2 infection of olfactory epithelium leading to impaired olfactory function (short-term anosmia) (AOP 394)
- SARS-CoV-2 infection leading to hyperinflammation (AOP 406)

Known modulating factors:
Modulating Factor (MF) | MF Specification | Effect(s) on the KER | Reference(s)
Sex | female sex (XX chromosomes) | ACE2 localizes to the X sex chromosome and displays a sex-dependent expression profile with higher expression in female than in male tissues [1,2]. Estradiol inhibits TMPRSS2, needed to facilitate SARS-CoV-2 entry into the cell [3]. Estrogen therapy has been shown to mitigate endoplasmic reticulum stress induced by SARS-CoV-2 invasion through activation of cellular unfold protein response and regulation of inositol triphosphate (IP3) and phospholipase C [4]. Different studies have also illustrated that estradiol increases the expression of ADAM17, leading to high-circulating soluble ACE2 potentially neutralizing SARS-CoV-2 and preventing its binding to mACE2 [5]. Thus, estradiol might reduce SARS-CoV-2 infectivity through modulation of cellular ACE2/TMPRSS2/ADAM17 axis expression. | 1. doi: 10.1177/1933719115597760 2. doi: 10.1016/j.mce.2015.11.004 3) doi: 10.1007/s11033-021-06390-1 4) doi: 10.1016/j.mehy.2020.110148 5) doi: 10.2217/pgs-2020-0092
Male sex (XY chromosomes) | Androgen receptors (ARs) play a key role in increasing transcription of TMPRSS2. This may explain the predominance of males to COVID-19 fatality and severity. [6] | 6) doi: 10.1073/pnas.2021450118
Age | Old people | ACE2 protein expression is increased with aging in several tissues [1], including lungs and particularly in patients requiring mechanical ventilation [2]. During aging, telomere dysfunction activates a DNA damage response leading to higher ACE2 expression. Thus, telomere shortening could contribute to make elderly more susceptible to SARS-CoV-2 infection [3]. | 1. 10.1016/j.exger.2021.111507 2. 10.1371/journal.pone.0247060 3. 10.15252/embr.202153658
Vitamin D (high evidence) | Vitamin D deficiency | Vitamin D administration enhanced mRNA expression of VDR and ACE2 in a rat model of acute lung injury [1]. In particular, vitamin D upregulates the sACE2 form [2]. Thus, low vitamin D status may impair the trapping protective mechanism of sACE2 [3]. Furthermore, vitamin D deficiency has been shown to reduce the expression of antimicrobial peptides (_-defensin, cathelicidin), which act against enveloped viruses [4,5]. Decreased sACE2 and cellular viral defense might be some mechanisms explaining how low vitamin D modulate SARS-CoV-2 infectibility. | 1. doi: 10.1016/j.injury.2016.09.025 2. doi: 10.1152/ajplung.00071.2009 3. doi: 10.3390/ijms22105251 4. doi: 10.1007/s11154-021-09679-5 5. doi: 10.1080/14787210.2021.1941871
Gut microbiota | Gut dysbiosis (alteration of gut microbiota) | The human gut expresses high levels of ACE2 [1-3], and SARS-CoV-2 infection of human enterocytes in vitro is supported by strong evidence [4-6]. However human healthy gut may not be permeable to viral entry due notably to the protective multi-layers of the intestinal barrier including the mucus layer [5]. The colonic mucus barrier is shaped by the composition of the gut microbiota [7]. Thus, individuals with altered mucosal barrier (gut dysbiosis) might be more vulnerable to gastrointestinal SARS-CoV-2 infection [8]. Further research is needed to acquire a comprehensive understanding of the experimental and clinical conditions under which SARS-CoV-2 productively infects enterocytes. | 1. doi: 10.1002/path.1570 2. doi: 10.1038/s41575-021-00416-6 3.doi: 10.3390/genes1160645 4.doi: 10.1126/science.abc.1669 5.doi: 10.1126/sciimmunol.abc.3582 6. doi: 10.1038/s41467-021-25729-7 7.doi: 10.15252/embr.20139263 8.doi: 10.3390/jcm11195691
Therapeutic intervention against COVID-19. | Remdesivir | Is a prodrug of adenosine analogue, which binds to the viral RNA-dependent RNA polymerase (RdRp) and inhibits viral replication inside cells through premature termination of RNA transcription [1 – 4]. | 1) (EMA), E.M.A. Veklury. 2021. Available online: https://www.ema.europa.eu/en/medicines/human/EPAR/veklury (accessed on 12 May 2022) 2) 10.1038/s41467-020-20542-0 3) 10.1016/j.cegh.2020.07.011 4) 10.1038/s41586-020-2423-5
| Molnupiravir | Is an isopropyl ester prodrug, which is cleaved in plasma by host esterases to an active nucleoside analog b-D-N4-hydroxycytidine (NHC) [1]. After entering host cells, it is intracellularly transformed into its active form, β-DN4- hydroxycytidine-triphosphate (NHC triphosphate) [2,3]. This then targets the RdRp, which is virally encoded and competitively inhibits the cytidine and uridine triphosphates and incorporates Molnupiravir instead. The RdRp (RNA-dependent RNA polymerase) enzyme of SARS-CoV-2 uses the NHC triphosphate as a substrate instead of the cytidine and uridine triphosphates and then incorporates either A or G in the RdRp active centres, forming stable complexes, thus escaping proof reading by the synthesis of a mutated RNA [4,5]. As a result, the virus can no longer reproduce. This mechanism of action (the accumulation of mutations) is referred to as viral error catastrophe [2]. | 1) 10.1016/j.trsl.2019.12.002 2) 10.1126/science.abb7498 3) 10.1128/AAC.00766-18 4) 10.1038/s41594-021-00651-0 5) 10.1016/j.jbc.2021.100770
| Nirmatrelvir (formerly PF-07321332, Paxlovid™) | Is an orally bioavailable 3C-like protease (3CL PRO) inhibitor that is the subject of phase 1 clinical trial NCT04756531 and the phase 2/3 clinical trials (NCT04960202 and NCT05011513, NCT04756531, NCT04960202 and NCT05011513). A 3CLpro antagonist will be highly specific to SARSCoV-2 and will have minimal side effects because 3Clpro shares no homology with human proteases [1,2]. The SARS-CoV-2 genome encodes two polyproteins (pp1a and pp1ab) and four structural proteins [3,4]. The polyproteins are cleaved by the critical SARSCoV-2 main protease (Mpro, also referred to as 3CL protease) at eleven different sites to yield shorter, non-structural proteins [5,6]. Without the activity of the 3CL PRO, nonstructural proteins cannot be released to perform their functions, inhibiting viral replication [7–9]. | 1) 10.1126/science.abb4489 2) 10.1007/s13238-013-2841-3 3) 10.1038/s41586-020-2008-3 4) 10.1038/s41586-020-2012-7 5) 10.1021/acs.jmedchem.5b01461 6) 10.1038/s41586-020-2223-y 7) 10.1007/s10930-020-09933-w 8) 10.1073/pnas.1601327113 9) 10.1002/med.21783
Air pollution | | Air pollution induces increased expression of ACE2 which may result in increased viral entry and coronavirus production. Increased ACE2 expression has been reported in the respiratory system in response to air pollution exposure (1-4). Increased expression may affect susceptibility to SARS-CoV-2 infection. Similarly, some constituents of air pollution (PM, ozone) have been reported to increase the expression of TMPRSS2. (3, 5-6) | 1) https://doi.org/10.1186/s12989-015-0094-4 2) 10.1016/j.burns.2015.04.010 3) 10.1016/j.envres.2021.110722 4) 10.3390/ijerph17155573 5) 10.1186/s12989-021-00404-3 6) https://doi.org/10.1038/s41598-022-04906-8
Diet | Chemicals found in foods impact viral replication | Pelargonidin, found in red and black berries, was shown to dose-dependently block SARS-CoV-2 binding to ACE2, reduce SARS-CoV-2 replication in vitro and reduce ACE2 expression [213]. Further evidence comes from SARS-CoV. Many plant-derived terpenoids and curcumin inhibited viral replication in vitro [218]. | 213: http://doi.org/10.1016/j.bcp.2021.114564 218: http://doi.org/10.1021/jm070295s